Organism: Rattus norvegicus
Source: CORUM 5.0

Subunits:
Gria2
Grip1
Gripap1

Complex: Grasp1-Grip1-Glur2 complex